Reaction: [(4S)-4-(5,5-dimethylcyclohex-1-en-1-yl)-cyclohex-1-en-1-yl]methanol (MNXM10484) + [Oxidized NADPH---hemoprotein reductase] (MNXM729103) + H2O (WATER) = (S)-beta-macrocarpene (MNXM4209) + [Reduced NADPH---hemoprotein reductase] (MNXM728239) + O2 (MNXM735438)
Not balanced or not checked.
Compounds:
- [(4S)-4-(5,5-dimethylcyclohex-1-en-1-yl)-cyclohex-1-en-1-yl]methanol (MNXM10484; chebi:141850), C15H24O, charge 0, SMILES CC1(C)CCC=C([C@@H]2CC=C(CO)CC2)C1
- [Oxidized NADPH---hemoprotein reductase] (MNXM729103; keggC:C03161)
- H2O (WATER; mnx:WATER), H2O, charge 0, SMILES [H]O[H]
- (S)-beta-macrocarpene (MNXM4209; chebi:61344), C15H24, charge 0, SMILES CC1=CC[C@@H](C2=CCCC(C)(C)C2)CC1
- [Reduced NADPH---hemoprotein reductase] (MNXM728239; keggC:C03024)
- O2 (MNXM735438; chebi:15379), O2, charge 0, SMILES O=O

The same reaction in each source database:
- KEGG: (S)-beta-Macrocarpene + Oxygen + [Reduced NADPH---hemoprotein reductase] <=> [(4S)-4-(5,5-Dimethylcyclohex-1-en-1-yl)-cyclohex-1-en-1-yl]methanol + H2O + [Oxidized NADPH---hemoprotein reductase]

Names: (S)-beta-macrocarpene,[reduced NADPH---hemoprotein reductase]:oxygen oxidoreductase; zealexin A1 synthase
EC numbers: 1.14.14.160 (zealexin A1 synthase)
Source identifiers: KEGG R12227
MetaNetX MNXR163722
